2-Hydroxycyclohexan-1-one (cpd00844) in ModelSEED biochemistry

formula C6H10O2, charge 0, mass 114.0; SMILES O=C1CCCCC1O; InChIKey ODZTXUXIYGJLMC-UHFFFAOYSA-N

Synonyms: 2-Hydroxycyclohexanone; Adipoin

KEGG C01147; MetaCyc 2-HYDROXYCYCLOHEXAN-1-ONE; ChEBI 17878

Formed in:
- NAD + trans-1,2-Cyclohexanediol <=> NADH + H+ + 2-Hydroxycyclohexan-1-one (rxn02348, EC 1.1.1.174)
- NAD + cis-Cyclohexane-1,2-diol <=> NADH + H+ + 2-Hydroxycyclohexan-1-one (rxn04471, EC 1.1.1.174)
Consumed in:
- NAD + 2-Hydroxycyclohexan-1-one <=> NADH + H+ + Cyclohexan-1,2-dione (rxn02347, EC 1.1.1.174)
- NADPH + O2 + H+ + 2-Hydroxycyclohexan-1-one => H2O + NADP + 6-Hydroxyhexan-6-olide (rxn02349, EC 1.14.13.66)
- NADPH + O2 + H+ + 2-Hydroxycyclohexan-1-one => H2O + NADP + 1-Oxa-2-oxo-3-hydroxycycloheptane (rxn04472, EC 1.14.13.22)
- NADPH + O2 + 2-Hydroxycyclohexan-1-one => H2O + NADP + 6-Oxohexanoate (rxn50165)